alpha-Amino acid ester (cpd12293) in ModelSEED biochemistry

formula C2H4NO2R2, charge 1, mass 75.0; SMILES *OC(=O)C(*)[NH3+]

Synonyms: alpha-amino acid ester cation; an alpha amino acid ester; an alpha-amino acid ester

KEGG C03317; MetaCyc CPD-8569; ChEBI 83410

Consumed in:
- H2O + alpha-Amino acid ester <=> Alcohol + H+ + alpha-Amino acid (rxn06615, EC 3.1.1.43)
- H2O + alpha-Amino acid ester <=> H+ + Alcohols + Alpha-Amino-Acids (rxn19145, EC 3.1.1.43)